Organism: Homo sapiens
Source: CollecTRI2
Regulator class: DNA-binding transcription factor
Content: signed links from curated resources and from text mining of abstracts (ExTRI2); counts in brackets are statements of an increase or a decrease

Activated targets (10):
- CD274 (CD274 molecule): ExTRI2 (2 up, 0 down); PMID 33024266
- NANOS1 (nanos C2HC-type zinc finger 1): ExTRI2; PMID 24482232
- IL6 (interleukin 6): ExTRI2; PMID 35932580
- PDGFA (platelet derived growth factor subunit A): ExTRI2; PMID 27029061
- ASXL3 (ASXL transcriptional regulator 3): ExTRI2; PMID 25463925
- LAT2 (linker for activation of T cells family member 2): ExTRI2; PMID 35932580
- EZH2 (enhancer of zeste 2 polycomb repressive complex 2 subunit): ExTRI2; PMID 25463925
- JAG1 (jagged canonical Notch ligand 1): ExTRI2 (4 up, 0 down); PMID 27029061
- CDK6 (cyclin dependent kinase 6): ExTRI2; PMID 24482232
- BBC3 (BCL2 binding component 3): ExTRI2 (2 up, 0 down); PMID 31307234

Repressed targets (29):
- AXIN2 (axin 2): ExTRI2; PMID 33104714
- BECN1 (beclin 1): ExTRI2; PMID 36209140
- CCND1 (cyclin D1): ExTRI2; PMID 33104714
- CDH1 (cadherin 1): ExTRI2 (1 up, 1 down); PMID 28785073, 37356280
- CDKN1A (cyclin dependent kinase inhibitor 1A): ExTRI2 (2 up, 1 down); PMID 31307234, 25463925
- CDKN1B (cyclin dependent kinase inhibitor 1B): ExTRI2 (0 up, 2 down); PMID 23559091
- CDKN2B (cyclin dependent kinase inhibitor 2B): ExTRI2 (0 up, 2 down); PMID 23559091
- CLOCK (clock circadian regulator): ExTRI2 (0 up, 2 down); PMID 26037310
- CTNNB1 (catenin beta 1): ExTRI2; PMID 36723950
- DCTN6 (dynactin subunit 6): ExTRI2; PMID 23559091
- DUSP3 (dual specificity phosphatase 3): ExTRI2; PMID 24200691
- E2F1 (E2F transcription factor 1): ExTRI2; PMID 25029110
- EGF (epidermal growth factor): ExTRI2; PMID 36084547, 23074094
- EPCAM (epithelial cell adhesion molecule): ExTRI2; PMID 28785073
- EREG (epiregulin): ExTRI2, TRRUST (0 up, 2 down); PMID 23074094
- GPT (glutamic--pyruvic transaminase): ExTRI2; PMID 37892137
- HDAC3 (histone deacetylase 3): ExTRI2 (0 up, 2 down); PMID 24482232
- HMGA2 (high mobility group AT-hook 2): ExTRI2 (1 up, 1 down); PMID 35813477
- HMGCS1 (3-hydroxy-3-methylglutaryl-CoA synthase 1): ExTRI2; PMID 35932580
- KDM2B (lysine demethylase 2B): ExTRI2; PMID 37354760
- LINC00511 (long independently transcribed non-coding RNA 511): ExTRI2; PMID 32512188
- MAT2A (methionine adenosyltransferase 2A): ExTRI2; PMID 35932580
- NANOG (Nanog homeobox): ExTRI2, TRRUST (0 up, 3 down); PMID 23872478, 32114388
- PDCD4 (programmed cell death 4): ExTRI2; PMID 25245333
- PPARG (peroxisome proliferator activated receptor gamma): ExTRI2; PMID 33462408
- SFRP2 (secreted frizzled related protein 2): ExTRI2; PMID 27074224
- SOX2 (SRY-box transcription factor 2): ExTRI2, TRRUST (0 up, 4 down); PMID 23872478, 27029061
- TET2 (tet methylcytosine dioxygenase 2): ExTRI2 (0 up, 5 down); PMID 28785073
- TNPO1 (transportin 1): ExTRI2; PMID 34575926

Targets with no sign in the literature, given a negative sign by the database's default rules (11):
- ATP2A2 (ATPase sarcoplasmic/endoplasmic reticulum Ca2+ transporting 2): ExTRI2; PMID 25181347
- CDC25A (cell division cycle 25A): ExTRI2; PMID 25029110
- CEBPA (CCAAT enhancer binding protein alpha): ExTRI2; PMID 22719268
- FLT1 (fms related receptor tyrosine kinase 1): ExTRI2; PMID 25029110
- KDR (kinase insert domain receptor): ExTRI2; PMID 25029110
- MMP9 (matrix metallopeptidase 9): ExTRI2; PMID 25029110
- NR1D1 (nuclear receptor subfamily 1 group D member 1): ExTRI2; PMID 26037310
- P2RX4 (purinergic receptor P2X 4): ExTRI2; PMID 25743893
- PFKFB3 (6-phosphofructo-2-kinase/fructose-2,6-biphosphatase 3): ExTRI2; PMID 34079757
- POU5F1 (POU class 5 homeobox 1): ExTRI2; PMID 32114388
- SOX4 (SRY-box transcription factor 4): ExTRI2; PMID 32114388

Regulator: KDM2A (lysine demethylase 2A)
